# cysteine transaminase
KEGG ortholog K23885
Symbol: CISD1
EC: 2.6.1.3

## Reactions catalysed
L-Cysteine + 2-Oxoglutarate <=> Mercaptopyruvate + L-Glutamate (R00895)

## Pathways
Cysteine and methionine metabolism (map00270)
Metabolic pathways (map01100)

## Functional classification
Enzymes > 2. Transferases > 2.6  Transferring nitrogenous groups > 2.6.1  Transaminases > 2.6.1.3  cysteine transaminase

## Genes in model organisms
Homo sapiens (human): CISD1
Mus musculus (house mouse): Cisd1
Rattus norvegicus (rat): Cisd1
Danio rerio (zebrafish): cisd1, zgc:110843

## Cross-references
GO: 0047801

## References
Taminelli GL et al. CISD1 codifies a mitochondrial protein upregulated by the CFTR channel. Biochem Biophys Res Commun 365:856-62 (2008) PMID:18047834
Kunk C et al. MitoNEET's Reactivity of Lys55 toward Pyridoxal Phosphate Demonstrates its Activity as a Transaminase Enzyme. ACS Chem Biol 17:2716-2722 (2022) PMID:36194135
